The mechanism by which CAF-derived AEBP1 induces T cell dysfunction in tumors
AEBP1 drives fibroblast-mediated T cell dysfunction in tumors. Xiaoyu Wang, et al. Nat Commun. 2025;16(NA). PMC12402166, F8

CAF-derived AEBP1 activates the CKAP4/AKT/PD-L1 pathway, then leads to T cell dysfunction. Chem-0199, an AEBP1 inhibitor, disrupts the AEBP1-CKAP4 complex, suppresses the activation of Akt pathway and PD-L1 expression in CAFs, and finally enhances the cytotoxic activity of CD8+ T cells. Furthermore, genetic or pharmaceutical inhibition of AEBP1 synergizes with ICT

Candidate Homo sapiens genes, from OCR of the figure and alias matching: TNF, GZMB, AEBP1, CD4, CKAP4
Candidate Mus musculus genes, from OCR of the figure and alias matching: Tnf, Gzmb, Aebp1, Cd4, Ckap4
